Rex regulon
Clostridium butyricum 5521, RegPrecise 3

Biological process: Energy metabolism
Effector: NADH
Regulator family: Rex
Regulator locus tag: CBY_3040
Regulog: Rex - Clostridia-1
Regulator type: Transcription factor
Regulation mode: repressor
Size: 20 genes in 11 operons
Method: comparative genomics reconstruction; positions are relative to the first gene's start codon

Regulated operons:
- etfB-etfA-glcD. Site: CTGTTAAAAAAATAACAA at -198 (score 5.3). Genes: etfB (CBY_3016): Electron transfer flavoprotein, beta subunit; etfA (CBY_3017): Electron transfer flavoprotein, alpha subunit; glcD (CBY_3018): Glycolate oxidase (EC 1.1.99.14), FAD/FMN-containing.
- butA. Site: ATGTGAATTAATTAACAA at -41 (score 5.3). Genes: butA (CBY_2472): 2,3-butanediol dehydrogenase (EC 1.1.1.4).
- bdh. Site: TTGACAAAAAAATAACAA at -92 (score 5.4). Genes: bdh (CBY_3747): NADPH-dependent butanol dehydrogenase (EC 1.1.1.-) / Butyraldehyde dehydrogenase.
- maeB. Site: TTGTTAAAAAAGTAACAA at -145 (score 5.4). Genes: maeB (CBY_2357): NAD-dependent malic enzyme (EC 1.1.1.38).
- bdh. Site: ATGATAAAAATATTACAA at -122 (score 5). Genes: bdh (CBY_3751): NADPH-dependent butanol dehydrogenase (EC 1.1.1.-) / Butyraldehyde dehydrogenase.
- thlA. Sites: TTGTCTAAAATTTAACAA at -140 (score 5.3); ATGTTAATAATTTAACGA at -81 (score 5.4). Genes: thlA (CBY_1290): Acetyl-CoA acetyltransferase (EC 2.3.1.9).
- ptb-buk. Site: TTGATATAATTTTAACAA at -55 (score 5.4). Genes: ptb (CBY_2919): Phosphate butyryltransferase (EC 2.3.1.19); buk (CBY_2920): Butyrate kinase (EC 2.7.2.7).
- crt-bcd-etfB-etfA-hbd. Site: TTGTTATAATATTAACAA at -98 (score 5.6). Genes: crt (CBY_3041): 3-hydroxybutyryl-CoA dehydratase (EC 4.2.1.55); bcd (CBY_3042): Butyryl-CoA dehydrogenase (EC 1.3.99.2); etfB (CBY_3043): Electron transfer flavoprotein, beta subunit; etfA (CBY_3044): Electron transfer flavoprotein, alpha subunit; hbd (CBY_3045): 3-hydroxybutyryl-CoA dehydrogenase (EC 1.1.1.157).
- adhE. Sites: TTGACAAAAAATAAACAA at -146 (score 5); GTGTTAAAAAAATAACAA at -104 (score 5.5). Genes: adhE (CBY_3753): Alcohol dehydrogenase (EC 1.1.1.1), Fe-dependent; Acetaldehyde dehydrogenase (EC 1.2.1.10).
- narA-narB. Sites: TTATTAATTTTTTAACAA at -169 (score 5.2); TTGTTAAAAAAAGAACAA at -148 (score 5.1). Genes: narA (CBY_3325): Nitrate reductase, catalytic subunit; narB (CBY_3326): Nitrate reductase, electron transfer subunit.
- fld-por. Site: AAGTTAATTATTTAACAA at -37 (score 5.5). Genes: fld (CBY_3643): Flavodoxin; por (CBY_3642): Pyruvate-flavodoxin oxidoreductase (EC 1.2.7.-).
